Protein: MTHFR (methylenetetrahydrofolate reductase)
Species: Homo sapiens
Database: PhosphoSitePlus regulatory sites
Protein type: Cofactor and Vitamin Metabolism - one carbon pool by folate; EC 1.5.1.20; Energy Metabolism - methane; Oxidoreductase
UniProt: P42898

Modified sites with a known effect (2):
- T34 phosphorylation: KDSSRCStPGLDPER | function: molecular association, regulation; enzymatic activity, inhibited; activity, inhibited | protein binding: PLK1 (induced) | PMID 16024724; 24769206; 28820331
- T549 phosphorylation: NVKGENItNAPELQP | process: cell cycle regulation | PMID 28820331
